Curated chemical-gene interactions, Comparative Toxicogenomics Database
Organism: Cavia porcellus

Interactions in context:
- [Resveratrol results in increased activity of CAT protein] which results in decreased susceptibility to the compound (PMID 12679191)

Compound: Vitamin K 3 (MeSH D024483)
